Inhibition of neuronal activity or blockade of ionotropic glutamate receptors in the LPB reverses skin cooling-evoked thermogenic, metabolic and cardiac responses
A thermosensory pathway that controls body temperature. Kazuhiro Nakamura, et al. Nat Neurosci. ;11(1):62-71. PMC2423341, F3

Inhibition of neuronal activity or blockade of ionotropic glutamate receptors in the LPB reverses skin cooling-evoked thermogenic, metabolic and cardiac responses. (a) Skin cooling-evoked changes in BAT SNA, BAT temperature (TBAT), expired (Exp.) CO2, heart rate (HR), arterial pressure (AP), Trec, and Tbrain before and after bilateral nanoinjections of muscimol into the LPB (pink dashed lines). The gray area is expanded in d. The vertical scale bar for the BAT SNA trace represents 100 μV. (b) Composite drawing of sites of saline, muscimol (2 mM) or AP5/CNQX (5 mM each) nanoinjections (60 nl) in and around the LPB with their inhibitory effects on the skin cooling-evoked increase in BAT SNA or EMG. The right side of the symmetric bilateral injections is shown. (c–e) Effect of bilateral nanoinjections of saline (c), muscimol (d) and AP5/CNQX (e) into the LPB on skin cooling-evoked changes in physiological variables. The vertical scale bar for the BAT SNA trace represents 200 μV (c), 100 μV (d) and 50 μV (e). (f) Skin cooling-evoked changes in EMG before and after bilateral nanoinjections of AP5/CNQX into the LPB (orange dashed lines). The vertical scale bar for the EMG trace represents 400 μV. g, Representative view of a nanoinjection site in the LPBel as identified with a cluster of fluorescent beads (arrow). Scale bar, 0.5 mm. (h,i) Group data (mean ± s.e.m.) showing the effect of saline (n = 5), muscimol (n = 7) or AP5/CNQX (n = 8) nanoinjections into the LPBel on skin cooling-evoked changes in BAT SNA, TBAT, Exp. CO2, HR and MAP (h) and the effect of saline (n = 4) and AP5/CNQX (n = 5) nanoinjections into the LPBel on skin cooling-evoked changes in EMG (i) (see c–f). *P < 0.05; **P < 0.01; ***P < 0.001, compared with the saline-injected group (Bonferroni post hoc test following a one-way factorial ANOVA).
